VIBHAR_07005 regulon
Vibrio shilonii AK1, RegPrecise 3

Biological process: Multidrug resistance; Multidrug efflux
Regulator family: GntR/Others
Regulator locus tag: VSAK1_22894
Regulog: VIBHAR_07005 - Vibrionales
Regulator type: Transcription factor
Size: 3 genes in 1 operons
Method: comparative genomics reconstruction; positions are relative to the first gene's start codon

Regulated operons:
Operon VIBHAR_07005-XAC1547-XAC1546
  Site: AGGTGTTATACATATATATAACACCA at -45 (score 6.3)
  VIBHAR_07005 (VSAK1_22894): Transcriptional regulator, GntR family
  XAC1547 (VSAK1_22899): ABC transporter, ATP-binding protein
  XAC1546 (VSAK1_22904): ABC transporter, permease protein
